Protoheme biosynthesis in Pseudoalteromonas atlantica (strain T6c / ATCC BAA-1087)

Class: Porphyrin-containing compound metabolism

Sub-pathway: protoheme from protoporphyrin-IX
Step 1 of 1: Ferrochelatase, gene hemH (Patl_3987), UniProt Q15NQ1, EC 4.98.1.1
  heme b + 2 H(+) = protoporphyrin IX + Fe(2+) [RHEA:22584]
  Location: Cytoplasm
  Evidence for the pathway: by sequence model
